Deciphering the Link Between ERUPR Signaling and MicroRNA in Pathogenesis of Alzheimer’s Disease
Deciphering the Link Between ERUPR Signaling and MicroRNA in Pathogenesis of Alzheimer’s Disease. Nusrath Yasmeen, et al. Front Aging Neurosci. 2022;14:880167. PMC9126300, F2

ER stress, UPR, and microRNA relation in Alzheimer’s disease. For instance, evidence suggests that, miR-199-5a, miR-30a and miR-181 suppress GRP78 expression. miR-34a-5p downregulates XBP-1 expression in. miR-335 is involved in activation of JNK pathway leading to apoptosis, etc., can be seen in the figure.

Candidate Homo sapiens genes, from OCR of the figure and alias matching: ATF6, ATF4, EIF2A, XBP1, TRAF2
Candidate Mus musculus genes, from OCR of the figure and alias matching: Atf6, Atf4, Eif2a, Xbp1, Traf2
